Regulator: AP-2 complex
Type: complex
Organism: Homo sapiens
Identifier: SIGNOR-C245
Members: AP2A2, AP2S1, AP2B1, AP2M1

Targets:
- AP-2 complex (complex) up-regulates Endocytosis (phenotype) (indirect). PMID 15496985
- AP-2 complex (complex) up-regulates the activity of AAK1 by binding. PMID 15496985
- AP-2 complex (complex) up-regulates the activity of DAB2 by binding. PMID 11247302
- AP-2 complex (complex) up-regulates the activity of EPN1 by binding. PMID 15496985
- AP-2 complex (complex) up-regulates the activity of EPS15 by binding. PMID 15496985
- AP-2 complex (complex) up-regulates the activity of HIP1 by binding. PMID 11517213
- AP-2 complex (complex) up-regulates the activity of ITSN1 by binding. PMID 15496985
- AP-2 complex (complex) up-regulates the activity of SYNJ1 by binding. PMID 15496985
- AP-2 complex (complex) is a component of AP-2/clathrin vescicle (complex). PMID 24789820
- AP-2 complex (complex) down-regulates the quantity of GABA-A (protein family) by relocalization. PMID 25600368